Organism: Chlamydia trachomatis serovar A (strain ATCC VR-571B / DSM 19440 / HAR-13)

Member: Bifunctional protein FolD, gene folD (CTA_0083), UniProt Q3KMU3, EC 1.5.1.5, 3.5.4.9
  (6R)-5,10-methylene-5,6,7,8-tetrahydrofolate + NADP(+) = (6R)-5,10-methenyltetrahydrofolate + NADPH [RHEA:22812]
  (6R)-5,10-methenyltetrahydrofolate + H2O = (6R)-10-formyltetrahydrofolate + H(+) [RHEA:23700]
  Evidence for the pathway: by sequence model
Member: Serine hydroxymethyltransferase, gene glyA (CTA_0472), UniProt Q3KLR8, EC 2.1.2.1
  (6R)-5,10-methylene-5,6,7,8-tetrahydrofolate + glycine + H2O = (6S)-5,6,7,8-tetrahydrofolate + L-serine [RHEA:15481]
  Cofactors: pyridoxal 5'-phosphate
  Location: Cytoplasm
  Evidence for the pathway: by sequence model

Pathway: tetrahydrofolate interconversion (one-carbon metabolism) in Chlamydia trachomatis serovar A (strain ATCC VR-571B / DSM 19440 / HAR-13).
